Organism: marmoset
Source: PhosphoSitePlus regulatory sites

Modified sites with a known effect (2):
- S338 phosphorylation: HQELSMDsSREEGSR | function: receptor internalization, altered | PMID 15205374
- S339 phosphorylation: QELSMDSsREEGSRR | function: receptor internalization, altered | PMID 15205374

Protein: GNRHR2
Protein type: GPCR, family 1; Membrane protein, integral; Membrane protein, multi-pass; Receptor, GPCR
UniProt: Q95MG6
